MNXR204741: reaction in the MetaNetX namespace

Reaction: NADH + acetyl-CoA + (4,7)-Decadienoyl-CoA = 2,6,9-dodecatrienoylcoa + 3 H(+) + CoA + NAD(+) + H2O
Mass and charge balanced.

The same reaction in each source database:
- VMH FAOXC123C102m: Water + Nicotinamide adenine dinucleotide + Coenzyme A + 2,6,9-dodecatrienoylcoa => h + Nicotinamide adenine dinucleotide - reduced + Acetyl-CoA + 4,7-decadienoylcoa
- VMH FAOXC123C102x: Nicotinamide adenine dinucleotide + Coenzyme A + Water + 2,6,9-dodecatrienoylcoa => h + Nicotinamide adenine dinucleotide - reduced + Acetyl-CoA + 4,7-decadienoylcoa
